Reaction: H(+) [side 1] + ADP [side 1] + mycinamicin II [side 2] + phosphate [side 1] = ATP [side 1] + mycinamicin II [side 1] + H2O [side 1]
Mass and charge balanced. Transport between compartments.
Compounds:
- H(+) (MNXM1; mnx:PROTON), H, charge 1, SMILES [H+]
- ADP (MNXM40333; chebi:456216), C10H12N5O10P2, charge -3, SMILES NC1=NC=NC2=C1N=CN2[C@@H]1O[C@H](COP(=O)([O-])OP(=O)([O-])[O-])[C@@H](O)[C@H]1O
- mycinamicin II (MNXM738938; metacycM:CPD-13822), C37H62NO13, charge 1, SMILES CC[C@H]1OC(=O)/C=C/[C@H](C)[C@@H](O[C@@H]2O[C@H](C)C[C@H]([NH+](C)C)[C@H]2O)[C@@H](C)C[C@@H](C)C(=O)/C=C/[C@@H]2O[C@H]2[C@]1(O)CO[C@@H]1O[C@H](C)[C@@H](O)[C@@H](OC)[C@H]1OC
- phosphate (MNXM9; chebi:43474), HO4P, charge -2, SMILES [H]OP(=O)([O-])[O-]
- ATP (MNXM3; chebi:30616), C10H12N5O13P3, charge -4, SMILES NC1=NC=NC2=C1N=CN2[C@@H]1O[C@H](COP(=O)([O-])OP(=O)([O-])OP(=O)([O-])[O-])[C@@H](O)[C@H]1O
- H2O (WATER; mnx:WATER), H2O, charge 0, SMILES [H]O[H]

The same reaction in each source database:
- ModelSEED: H2O [inside] + ATP [inside] + Mycinamicin II [inside] = ADP [inside] + Phosphate [inside] + H+ [inside] + Mycinamicin II [outside]

Names: xenobiotic-transporting ATPase; 3.6.3.44-RXN.ce.metaexp.CPD-13822_CPD-13822; ATP phosphohydrolase (steroid-exporting); ATP phosphohydrolase (xenobiotic-exporting); MDR protein; P-glycoprotein; PDR protein; multidrug-resistance protein; pleiotropic-drug-resistance protein; steroid-transporting ATPase
EC numbers: 3.6.3.44 (Transferred entry: 7.6.2.2)
Source identifiers: ModelSEED rxn18764
MetaNetX MNXR175067
